KRT8 (Homo sapiens): relations recorded in Comparative Toxicogenomics Database
Pathway Commons computed the links between genes from records about chemicals. Many just mean that two genes share a chemical or a treatment in the cited papers.

KRT8 changes the state of ESR1 [PMID 20061804].
KRT8 controls expression of GSN [PMID 20061804].
KRT8 has its expression controlled by CYP2E1 [PMID 17034788]; ESR1 [PMID 20884965]; ESR2 [PMID 20884965]; NOG [PMID 27188386]; TP53 [PMID 18778698].
KRT8 has its state changed by ATOX1 [PMID 14534351, 32278528]; ATP7A [PMID 11350187, 14534351, 14985339, 15467011, 15923132, 21336677 and 5 more]; ATP7B [PMID 14534351, 16549536, 24368744, 24522273, 32278528]; CLDN3 [PMID 14534351, 23053666]; CLDN4 [PMID 14534351, 23053666]; FLOT1 [PMID 22669515, 25895662]; FLOT2 [PMID 22669515, 25895662]; MTHFR [PMID 14534351, 24583748]; SCO1 [PMID 14534351, 21563821]; SCO2 [PMID 14534351, 21563821, 23345593]; SELENBP1 [PMID 14534351, 23720494]; SLC31A1 [PMID 14534351, 25594011, 32278528]; SLC31A2 [PMID 14534351, 24522273]; SMIM1 [PMID 14534351, 23720494].
KRT8 is affected by 17beta-estradiol [PMID 14605097, 15289156, 16705744, 17522070, 19484750, 20823114 and 1 more]; 17beta-hydroxy-17-methylestra-4,9,11-trien-3-one [PMID 17010196, 17152098]; 17beta-hydroxy-5alpha-androstan-3-one [PMID 29581250]; 4-hydroxyphenyl retinamide [PMID 17387344]; 5-aza-2'-deoxycytidine [PMID 19294695]; 5-azacytidine [PMID 20823114]; 9-cis-retinoic acid [PMID 17034753]; Arsenic [PMID 11134558, 12773770, 33047385]; Arsenic Trioxide [PMID 25419056, 33634982]; Bisphenol B [PMID 34186270]; Butylparaben [PMID 17121429]; CH-223191 [PMID 28655636]; Copper; DDT [PMID 26186133]; N,N,N',N'-tetrakis(2-pyridylmethyl)ethylenediamine [PMID 18778698]; N-acetyl-L-cysteine [PMID 15939799]; SB 203580 [PMID 22960429]; SU6656 [PMID 23527294]; Selenium [PMID 19244175]; T-2 toxin [PMID 34581912]; U0126 [PMID 15939799, 22960429]; acrolein [PMID 20015449, 24594012]; aflatoxin B1 [PMID 27153756]; all-trans-4-oxoretinoic acid [PMID 17034753]; all-trans-4-oxoretinol [PMID 17034753].
KRT8 is affected by all-trans-retinoic acid [PMID 7201471, 16236135, 17034753, 17387344, 21934132]; all-trans-retinol [PMID 17034753]; aristolochic acid A [PMID 33212167]; benzo[a]pyrene [PMID 17292933, 27195522, 27901495, 32234424]; beta-carotene [PMID 17034753]; bis(2-ethylhexyl) phthalate [PMID 31163220]; bisphenol A [PMID 21786754, 25181051, 30903817, 30951980, 32156529, 36232920]; bisphenol F [PMID 34186270]; bucladesine [PMID 20823114]; cadmium dichloride [PMID 26220685]; cobalt dichloride [PMID 19376846]; copper(II) sulfate [PMID 19549813]; cyclosporin A [PMID 21163907]; cytarabine [PMID 21198554]; diallyl trisulfide [PMID 16344271]; dorsomorphin [PMID 27188386]; doxorubicin [PMID 29385562, 29803840]; entinostat [PMID 26272509, 27188386]; flavone [PMID 14750173]; gemcitabine [PMID 17039268]; genistein [PMID 16705744, 20884965]; glycidyl methacrylate [PMID 36641056]; hexadecanoic acid [PMID 28073184]; ivermectin [PMID 32959892]; medroxyprogesterone acetate [PMID 20823114].
KRT8 is affected by megestrol acetate [PMID 16939895]; menadione [PMID 15939799]; mercury dibromide [PMID 26272509, 27188386]; methotrexate [PMID 24736981]; methylmercury chloride [PMID 23179753, 28001369]; methylparaben [PMID 17121429]; microcystin-LR [PMID 22960429]; p-chloromercuribenzoic acid [PMID 26272509, 27188386]; panobinostat [PMID 26272509, 27188386]; paracetamol [PMID 21420995, 22230336, 33387578]; phenobarbital [PMID 19159669]; phenylmercury acetate [PMID 26272509, 27188386]; progesterone [PMID 21540246, 23018184]; quercetin [PMID 14750173, 15748282]; silicon dioxide [PMID 25895662]; sodium arsenite [PMID 12016162, 12634122, 14691202, 15276417, 16507464, 19524636 and 3 more]; sulforaphane [PMID 31838189]; sunitinib [PMID 31533062]; temozolomide [PMID 31758290]; thapsigargin [PMID 21692457, 35544339]; trichostatin A [PMID 19294695, 24935251, 26272509, 27188386]; troglitazone [PMID 19140230]; tunicamycin [PMID 29453283]; valproic acid [PMID 19136453, 23179753, 23527032, 24383497, 24935251, 26272509 and 2 more]; zoledronic acid [PMID 24714768].
KRT8 is in a complex with CAPRIN1.